enviPath rule Phloroglucinol derivative > Dihydrophloroglucinol derivative: [H][#8:7]-[c:1]1[c:2][c:3](-[#8:9][H:10])[c:4][c:5](-[#8:11][H:12])[c:6]1>>[H:10][#8:9]-[#6:3]-1-[#6:2]-[#6:1](=[O:7])-[#6:6]=[#6:5](-[#8:11][H:12])-[#6:4]-1

[H][#8:7]-[c:1]1[c:2][c:3](-[#8:9][H:10])[c:4][c:5](-[#8:11][H:12])[c:6]1
[H:10][#8:9]-[#6:3]-1-[#6:2]-[#6:1](=[O:7])-[#6:6]=[#6:5](-[#8:11][H:12])-[#6:4]-1